KRT81 (keratin 81)
Signalling relations curated in SPIKE. Organism: Homo sapiens.

- Interacts with: KRT15 (IP) [PMID 16189514]; SKIL (Y2H) [PMID 15231748]